# ribosylpyrimidine nucleosidase
KEGG ortholog K10213
Symbol: rihB
EC: 3.2.2.8

Reactions catalysed:
  Uridine + H2O <=> Uracil + D-Ribose (R01080)
  Cytidine + H2O <=> Cytosine + D-Ribose (R02137)

Pathways:
  Pyrimidine metabolism (map00240)
  Metabolic pathways (map01100)
  Nucleotide metabolism (map01232)

Functional classification:
  Enzymes > 3. Hydrolases > 3.2  Glycosylases > 3.2.2  Hydrolysing N-glycosyl compounds > 3.2.2.8  ribosylpyrimidine nucleosidase

Genes in model organisms:
  Escherichia coli K-12 MG1655: rihB

Cross-references:
  COG: COG1957
  GO: 0050263

References:
  Petersen C and Moller LB. The RihA, RihB, and RihC ribonucleoside hydrolases of Escherichia coli. Substrate specificity, gene expression, and regulation. J Biol Chem 276:884-94 (2001) doi:10.1074/jbc.M008300200
